Ortholog: cyclase
KEGG ortholog K14671
Symbol: whiEVII
